Compound: Deoxyelephantopin
KEGG compound C09388

Properties:
- Formula: C19H20O6
- Exact mass: 344.1260
- Mol weight: 344.36

Classification:
- Lipids > PR  Prenol lipids > PR01 Isoprenoids > PR0103 C15 isoprenoids (sesquiterpenes) > PR010309 Germacrane sesquiterpenoids
- Phytochemical compounds > Terpenoids > Sesquiterpenoids (C15) > Germacrenes

Cross-references:
- CAS: 29307-03-7
- PubChem: 11579
- ChEBI: 4409
- LIPIDMAPS: LMPR0103090003
- KNApSAcK: C00003246
- J-GLOBAL: J17.127A
